iB21_1397: Transport, Inner Membrane (part 1 of 2)
Organism: Escherichia coli BL21(DE3)
329 reactions and 247 genes.

1. 3-hydroxypropionate transport via proton symport (periplasm)
   3-Hydroxypropanoate [cytosol] + H+ [cytosol] => 3-Hydroxypropanoate [periplasm] + H+ [periplasm]

2. D-alanyl-D-alanine (DalaDala) transport via ABC system (periplasm)
   D-Alanyl-D-alanine [periplasm] + ATP [cytosol] + H2O [cytosol] => ADP [cytosol] + D-Alanyl-D-alanine [cytosol] + H+ [cytosol] + Phosphate [cytosol]
   Genes: (ddpA [B21_01457] and ddpB [B21_01456] and ddpC [B21_01455] and ddpD [B21_01454] and ddpF [B21_01453]) or (dppA [B21_03346] and dppB [B21_03345] and dppC [B21_03344] and dppD [B21_03343] and dppF [B21_03342])

3. L-alanine transport via ABC system (periplasm)
   L-Alanine [periplasm] + ATP [cytosol] + H2O [cytosol] => ADP [cytosol] + L-Alanine [cytosol] + H+ [cytosol] + Phosphate [cytosol]
   Genes: livF [B21_03256] and livG [B21_03257] and livH [B21_03259] and livJ [B21_03262] and livM [B21_03258]

4. L-alanine transport in via proton symport (periplasm)
   L-Alanine [periplasm] + H+ [periplasm] <=> L-Alanine [cytosol] + H+ [cytosol]

5. L-alanine transport in via proton symport (periplasm)
   L-Alanine [periplasm] + H+ [periplasm] => L-Alanine [cytosol] + H+ [cytosol]
   Genes: cycA [B21_04043]

6. L-alanine transport in via sodium symport (periplasm)
   L-Alanine [periplasm] + Sodium [periplasm] => L-Alanine [cytosol] + Sodium [cytosol]
   Genes: yaaJ [B21_00007]

7. Allantoin transport in via proton symport (periplasm)
   Allantoin [periplasm] + H+ [periplasm] <=> Allantoin [cytosol] + H+ [cytosol]
   Genes: ybbW [B21_00466]

8. D-allose transport via ABC system (periplasm)
   D-Allose [periplasm] + ATP [cytosol] + H2O [cytosol] => ADP [cytosol] + D-Allose [cytosol] + H+ [cytosol] + Phosphate [cytosol]
   Genes: alsA [B21_03919] and alsB [B21_03920] and alsC [B21_03918]

9. Aerobactin transport via ABC system (periplasm)
   Aerobactin [periplasm] + ATP [cytosol] + H2O [cytosol] => ADP [cytosol] + Aerobactin [cytosol] + H+ [cytosol] + Phosphate [cytosol]
   Genes: fhuB [B21_00151] and fhuC [B21_00149] and fhuD [B21_00150]

10. Arsenite efflux via ATP hydrolysis (periplasm), EC 3.6.3.16
   Arsenite [cytosol] + ATP [cytosol] + H2O [cytosol] => ADP [cytosol] + Arsenite [periplasm] + H+ [cytosol] + Phosphate [cytosol]
   Genes: arsB [B21_03304]

11. Arbutin transport via PEP:Pyr PTS (periplasm)
   Arbutin [periplasm] + Phosphoenolpyruvate [cytosol] => Arbutin 6-phosphate [cytosol] + Pyruvate [cytosol]
   Genes: (bglF [B21_03550] and ptsH [B21_02276] and ptsI [B21_02277]) or (ascF [B21_02530] and ptsH [B21_02276] and ptsI [B21_02277])

12. Pyruvate reversible transport via proton symport (periplasm)
   H+ [periplasm] + Pyruvate [periplasm] <=> H+ [cytosol] + Pyruvate [cytosol]

13. L-aspartate transport via ABC system (periplasm), EC 3.6.3.21
   L-Aspartate [periplasm] + ATP [cytosol] + H2O [cytosol] => ADP [cytosol] + L-Aspartate [cytosol] + H+ [cytosol] + Phosphate [cytosol]
   Genes: gltI [B21_00613] and gltJ [B21_00612] and gltK [B21_00611] and gltL

14. L-aspartate transport in via proton symport (periplasm)
   L-Aspartate [periplasm] + H+ [periplasm] <=> L-Aspartate [cytosol] + H+ [cytosol]

15. Aspartate transport via proton symport (2 H) (periplasm)
   L-Aspartate [periplasm] + 2 H+ [periplasm] => L-Aspartate [cytosol] + 2 H+ [cytosol]
   Genes: dctA [B21_03329]

16. L-asparate transport via proton symport (3 H) (periplasm)
   L-Aspartate [periplasm] + 3 H+ [periplasm] => L-Aspartate [cytosol] + 3 H+ [cytosol]
   Genes: dcuA [B21_03970] or dcuB [B21_03955]

17. L-aspartate transport in via proton symport (periplasm)
   L-Aspartate [periplasm] + H+ [periplasm] => L-Aspartate [cytosol] + H+ [cytosol]
   Genes: gltP [B21_03909]

18. L-ascorbate transport via PEP:Pyr PTS (periplasm)
   L-Ascorbate [periplasm] + Phosphoenolpyruvate [cytosol] => L-ascorbate-6-phosphate [cytosol] + Pyruvate [cytosol]
   Genes: ptsH [B21_02276] and ptsI [B21_02277] and ulaC [B21_04024] and ulaB [B21_04023] and ulaA [B21_04022]

19. Beta-alanine transport in via proton symport (periplasm)
   Beta-Alanine [periplasm] + H+ [periplasm] => Beta-Alanine [cytosol] + H+ [cytosol]
   Genes: cycA [B21_04043]

20. L-asparagine transport via ABC system (periplasm)
   L-Asparagine [periplasm] + ATP [cytosol] + H2O [cytosol] => ADP [cytosol] + L-Asparagine [cytosol] + H+ [cytosol] + Phosphate [cytosol]

21. L-asparagine reversible transport via proton symport (periplasm)
   L-Asparagine [periplasm] + H+ [periplasm] <=> L-Asparagine [cytosol] + H+ [cytosol]
   Genes: ansP [B21_01421]

22. Biotin transport via proton symport (periplasm)
   Biotin [periplasm] + H+ [periplasm] => Biotin [cytosol] + H+ [cytosol]

23. Butanesulfonate transport via ABC system (periplasm)
   ATP [cytosol] + Butanesulfonate [periplasm] + H2O [cytosol] => ADP [cytosol] + Butanesulfonate [cytosol] + H+ [cytosol] + Phosphate [cytosol]
   Genes: (ssuA [B21_00947] and ssuB [B21_00944] and ssuC [B21_00945]) or (tauA [B21_00319] and tauB [B21_00320] and tauC [B21_00321])

24. Butyrate transport via proton symport, reversible (periplasm)
   Butyrate (n-C4:0) [periplasm] + H+ [periplasm] <=> Butyrate (n-C4:0) [cytosol] + H+ [cytosol]
   Genes: atoE [B21_02109]

25. Guanine transport in via proton symport (periplasm)
   Guanine [periplasm] + H+ [periplasm] => Guanine [cytosol] + H+ [cytosol]
   Genes: xanP [B21_03464]

26. Guanine transport via diffusion (periplasm)
   Guanine [periplasm] <=> Guanine [cytosol]

27. H2O transport via diffusion (periplasm)
   H2O [periplasm] <=> H2O [cytosol]
   Genes: aqpZ [B21_00886] (can also be spontaneous)

28. H2s transport (periplasm)
   Hydrogen sulfide [cytosol] => Hydrogen sulfide [periplasm]
   Genes: none (spontaneous)

29. Hydrogen transport diffusion (periplasm)
   Hydrogen [periplasm] <=> Hydrogen [cytosol]
   Genes: none (spontaneous)

30. 3-hydroxycinnamic acid transport via proton symport, reversible (periplasm)
   3-hydroxycinnamic acid [periplasm] + H+ [periplasm] <=> 3-hydroxycinnamic acid [cytosol] + H+ [cytosol]
   Genes: mhpT [B21_00311]

31. Hexanoate transport via proton symport, reversible (periplasm)
   H+ [periplasm] + Hexanoate (n-C6:0) [periplasm] <=> H+ [cytosol] + Hexanoate (n-C6:0) [cytosol]
   Genes: atoE [B21_02109]

32. Mannitol transport via PEP:Pyr PTS (periplasm)
   D-Mannitol [periplasm] + Phosphoenolpyruvate [cytosol] => D-Mannitol 1-phosphate [cytosol] + Pyruvate [cytosol]
   Genes: mtlA [B21_03405] and ptsH [B21_02276] and ptsI [B21_02277]

33. Manganese (Mn+2) transport in via proton symport (periplasm)
   H+ [periplasm] + Manganese [periplasm] => H+ [cytosol] + Manganese [cytosol]
   Genes: mntH [B21_02262]

34. L-histidine transport via ABC system (periplasm), EC 3.6.3.21
   ATP [cytosol] + H2O [cytosol] + L-Histidine [periplasm] => ADP [cytosol] + H+ [cytosol] + L-Histidine [cytosol] + Phosphate [cytosol]
   Genes: hisJ [B21_02194] and hisM [B21_02192] and hisP [B21_02191] and hisQ [B21_02193]

35. L-histidine reversible transport via proton symport (periplasm)
   H+ [periplasm] + L-Histidine [periplasm] <=> H+ [cytosol] + L-Histidine [cytosol]
   Genes: aroP [B21_00110]

36. L-homoserineserine efflux via proton symport
   H+ [periplasm] + L-Homoserine [cytosol] => H+ [cytosol] + L-Homoserine [periplasm]
   Genes: rhtA [B21_00797] or rhtB [B21_03652]

37. 1,2 diacylglycerol transport via flipping (periplasm to cytoplasm, n-C12:0)
   1,2-Diacyl-sn-glycerol (didodecanoyl, n-C12:0) [periplasm] => 1,2-Diacyl-sn-glycerol (didodecanoyl, n-C12:0) [cytosol]

38. 1,2 diacylglycerol transport via flipping (periplasm to cytoplasm, n-C14:0)
   1,2-Diacyl-sn-glycerol (ditetradecanoyl, n-C14:0) [periplasm] => 1,2-Diacyl-sn-glycerol (ditetradecanoyl, n-C14:0) [cytosol]

39. 2,3-diaminopropionate transport in via proton symport
   2,3-diaminopropionate [periplasm] + H+ [periplasm] => 2,3-diaminopropionate [cytosol] + H+ [cytosol]

40. 1,2 diacylglycerol transport via flipping (periplasm to cytoplasm, n-C14:1)
   1,2-Diacyl-sn-glycerol (ditetradec-7-enoyl, n-C14:1) [periplasm] => 1,2-Diacyl-sn-glycerol (ditetradec-7-enoyl, n-C14:1) [cytosol]

41. 2-Acyl-sn-glycero-3-phosphatidate (n-C12:0) transporter via facilitated diffusion (periplasm)
   2-dodecanoyl-sn-glycerol 3-phosphate [periplasm] => 2-dodecanoyl-sn-glycerol 3-phosphate [cytosol]
   Genes: lplT [B21_02644]

42. 2-Acyl-sn-glycero-3-phosphatidate (n-C14:0) transporter via facilitated diffusion (periplasm)
   2-tetradecanoyl-sn-glycerol 3-phosphate [periplasm] => 2-tetradecanoyl-sn-glycerol 3-phosphate [cytosol]
   Genes: lplT [B21_02644]

43. 1,2 diacylglycerol transport via flipping (periplasm to cytoplasm, n-C16:0)
   1,2-Diacyl-sn-glycerol (dihexadecanoyl, n-C16:0) [periplasm] => 1,2-Diacyl-sn-glycerol (dihexadecanoyl, n-C16:0) [cytosol]

44. 2-Acyl-sn-glycero-3-phosphatidate (n-C14:1) transporter via facilitated diffusion (periplasm)
   2-tetradec-7-enoyl-sn-glycerol 3-phosphate [periplasm] => 2-tetradec-7-enoyl-sn-glycerol 3-phosphate [cytosol]
   Genes: lplT [B21_02644]

45. 2-Acyl-sn-glycero-3-phosphatidate (n-C16:0) transporter via facilitated diffusion (periplasm)
   2-hexadecanoyl-sn-glycerol 3-phosphate [periplasm] => 2-hexadecanoyl-sn-glycerol 3-phosphate [cytosol]
   Genes: lplT [B21_02644]

46. 1,2 diacylglycerol transport via flipping (periplasm to cytoplasm, n-C16:1)
   1,2-Diacyl-sn-glycerol (dihexadec-9-enoyl, n-C16:1) [periplasm] => 1,2-Diacyl-sn-glycerol (dihexadec-9-enoyl, n-C16:1) [cytosol]

47. 2-Acyl-sn-glycero-3-phosphatidate (n-C16:1) transporter via facilitated diffusion (periplasm)
   2-hexadec-9-enoyl-sn-glycerol 3-phosphate [periplasm] => 2-hexadec-9-enoyl-sn-glycerol 3-phosphate [cytosol]
   Genes: lplT [B21_02644]

48. 2-Acyl-sn-glycero-3-phosphatidate (n-C18:0) transporter via facilitated diffusion (periplasm)
   2-octadecanoyl-sn-glycerol 3-phosphate [periplasm] => 2-octadecanoyl-sn-glycerol 3-phosphate [cytosol]
   Genes: lplT [B21_02644]

49. 2-Acyl-sn-glycero-3-phosphatidate (n-C18:1) transporter via facilitated diffusion (periplasm)
   2-octadec-11-enoyl-sn-glycerol 3-phosphate [periplasm] => 2-octadec-11-enoyl-sn-glycerol 3-phosphate [cytosol]
   Genes: lplT [B21_02644]

50. 2-Acyl-sn-glycero-3-phosphoethanolamine (n-C12:0) transporter via facilitated diffusion (periplasm)
   2-Acyl-sn-glycero-3-phosphoethanolamine (n-C12:0) [periplasm] => 2-Acyl-sn-glycero-3-phosphoethanolamine (n-C12:0) [cytosol]
   Genes: lplT [B21_02644]

51. 2-Acyl-sn-glycero-3-phosphoethanolamine (n-C14:0) transporter via facilitated diffusion (periplasm)
   2-Acyl-sn-glycero-3-phosphoethanolamine (n-C14:0) [periplasm] => 2-Acyl-sn-glycero-3-phosphoethanolamine (n-C14:0) [cytosol]
   Genes: lplT [B21_02644]

52. 2-Acyl-sn-glycero-3-phosphoethanolamine (n-C14:1) transporter via facilitated diffusion (periplasm)
   2-Acyl-sn-glycero-3-phosphoethanolamine (n-C14:1) [periplasm] => 2-Acyl-sn-glycero-3-phosphoethanolamine (n-C14:1) [cytosol]
   Genes: lplT [B21_02644]

53. 2-Acyl-sn-glycero-3-phosphoethanolamine (n-C16:0) transporter via facilitated diffusion (periplasm)
   2-Acyl-sn-glycero-3-phosphoethanolamine (n-C16:0) [periplasm] => 2-Acyl-sn-glycero-3-phosphoethanolamine (n-C16:0) [cytosol]
   Genes: lplT [B21_02644]

54. 2-Acyl-sn-glycero-3-phosphoethanolamine (n-C16:1) transporter via facilitated diffusion (periplasm)
   2-Acyl-sn-glycero-3-phosphoethanolamine (n-C16:1) [periplasm] => 2-Acyl-sn-glycero-3-phosphoethanolamine (n-C16:1) [cytosol]
   Genes: lplT [B21_02644]

55. 1,2 diacylglycerol transport via flipping (periplasm to cytoplasm, n-C18:0)
   1,2-Diacyl-sn-glycerol (dioctadecanoyl, n-C18:0) [periplasm] => 1,2-Diacyl-sn-glycerol (dioctadecanoyl, n-C18:0) [cytosol]

56. 2-Acyl-sn-glycero-3-phosphoethanolamine (n-C18:0) transporter via facilitated diffusion (periplasm)
   2-Acyl-sn-glycero-3-phosphoethanolamine (n-C18:0) [periplasm] => 2-Acyl-sn-glycero-3-phosphoethanolamine (n-C18:0) [cytosol]
   Genes: lplT [B21_02644]

57. 2-Acyl-sn-glycero-3-phosphoethanolamine (n-C18:1) transporter via facilitated diffusion (periplasm)
   2-Acyl-sn-glycero-3-phosphoethanolamine (n-C18:1) [periplasm] => 2-Acyl-sn-glycero-3-phosphoethanolamine (n-C18:1) [cytosol]
   Genes: lplT [B21_02644]

58. 1,2 diacylglycerol transport via flipping (periplasm to cytoplasm, n-C18:1)
   1,2-Diacyl-sn-glycerol (dioctadec-11-enoyl, n-C18:1) [periplasm] => 1,2-Diacyl-sn-glycerol (dioctadec-11-enoyl, n-C18:1) [cytosol]

59. 5-Dehydro-D-gluconate transport via proton symport, reversible (periplasm)
   5-Dehydro-D-gluconate [periplasm] + H+ [periplasm] <=> 5-Dehydro-D-gluconate [cytosol] + H+ [cytosol]
   Genes: idnT [B21_04095]

60. 5-Methylthio-D-ribose transport via proton symport (periplasm)
   5-Methylthio-D-ribose [cytosol] + H+ [cytosol] => 5-Methylthio-D-ribose [periplasm] + H+ [periplasm]

61. 2-Acyl-sn-glycero-3-phosphoglycerol (n-C12:0) transporter via facilitated diffusion (periplasm)
   2-Acyl-sn-glycero-3-phosphoglycerol (n-C12:0) [periplasm] => 2-Acyl-sn-glycero-3-phosphoglycerol (n-C12:0) [cytosol]
   Genes: lplT [B21_02644]

62. 2-Acyl-sn-glycero-3-phosphoglycerol (n-C14:0) transporter via facilitated diffusion (periplasm)
   2-Acyl-sn-glycero-3-phosphoglycerol (n-C14:0) [periplasm] => 2-Acyl-sn-glycero-3-phosphoglycerol (n-C14:0) [cytosol]
   Genes: lplT [B21_02644]

63. 2-Acyl-sn-glycero-3-phosphoglycerol (n-C14:1) transporter via facilitated diffusion (periplasm)
   2-Acyl-sn-glycero-3-phosphoglycerol (n-C14:1) [periplasm] => 2-Acyl-sn-glycero-3-phosphoglycerol (n-C14:1) [cytosol]
   Genes: lplT [B21_02644]

64. 2-Acyl-sn-glycero-3-phosphoglycerol (n-C16:0) transporter via facilitated diffusion (periplasm)
   2-Acyl-sn-glycero-3-phosphoglycerol (n-C16:0) [periplasm] => 2-Acyl-sn-glycero-3-phosphoglycerol (n-C16:0) [cytosol]
   Genes: lplT [B21_02644]

65. 2-Acyl-sn-glycero-3-phosphoglycerol (n-C16:1) transporter via facilitated diffusion (periplasm)
   2-Acyl-sn-glycero-3-phosphoglycerol (n-C16:1) [periplasm] => 2-Acyl-sn-glycero-3-phosphoglycerol (n-C16:1) [cytosol]
   Genes: lplT [B21_02644]

66. 2-Acyl-sn-glycero-3-phosphoglycerol (n-C18:0) transporter via facilitated diffusion (periplasm)
   2-Acyl-sn-glycero-3-phosphoglycerol (n-C18:0) [periplasm] => 2-Acyl-sn-glycero-3-phosphoglycerol (n-C18:0) [cytosol]
   Genes: lplT [B21_02644]

67. 2-Acyl-sn-glycero-3-phosphoglycerol (n-C18:1) transporter via facilitated diffusion (periplasm)
   2-Acyl-sn-glycero-3-phosphoglycerol (n-C18:1) [periplasm] => 2-Acyl-sn-glycero-3-phosphoglycerol (n-C18:1) [cytosol]
   Genes: lplT [B21_02644]

68. (R)-Propane-1,2-diol facilitated transport (periplasm)
   (R)-Propane-1,2-diol [periplasm] <=> (R)-Propane-1,2-diol [cytosol]

69. (S)-Propane-1,2-diol facilitated transport (periplasm)
   (S)-Propane-1,2-diol [periplasm] <=> (S)-Propane-1,2-diol [cytosol]

70. 1,4-alpha-D-glucan transport via ABC system (periplasm)
   1,4-alpha-D-glucan [periplasm] + ATP [cytosol] + H2O [cytosol] => 1,4-alpha-D-glucan [cytosol] + ADP [cytosol] + H+ [cytosol] + Phosphate [cytosol]
   Genes: malE [B21_03866] and malF [B21_03865] and malG [B21_03864] and malK [B21_03867]

71. Acetoacetate transport via proton symport  (periplasm)
   Acetoacetate [periplasm] + H+ [periplasm] <=> Acetoacetate [cytosol] + H+ [cytosol]
   Genes: atoE [B21_02109]

72. Acetaldehyde reversible transport (periplasm)
   Acetaldehyde [periplasm] <=> Acetaldehyde [cytosol]
   Genes: none (spontaneous)

73. O-Acetyl-L-serine export via facilitated transport
   O-Acetyl-L-serine [cytosol] => O-Acetyl-L-serine [periplasm]
   Genes: eamB [B21_02436] or eamA [B21_01503]

74. Acetate reversible transport via proton symport (periplasm)
   Acetate [periplasm] + H+ [periplasm] <=> Acetate [cytosol] + H+ [cytosol]

75. Na+/Acetate symport (periplasm)
   Acetate [periplasm] + Sodium [periplasm] => Acetate [cytosol] + Sodium [cytosol]
   Genes: actP [B21_03899]

76. N-Acetyl-D-glucosamine transport via PEP:Pyr PTS  (periplasm)
   N-Acetyl-D-glucosamine [periplasm] + Phosphoenolpyruvate [cytosol] => N-Acetyl-D-glucosamine 6-phosphate [cytosol] + Pyruvate [cytosol]
   Genes: (crr [B21_02278] and ptsG [B21_01105] and ptsH [B21_02276] and ptsI [B21_02277]) or (nagE [B21_00627] and ptsH [B21_02276] and ptsI [B21_02277])

77. Cobinamide transport via ABC system (uptake, periplasm), EC 3.6.3.33
   ATP [cytosol] + Cobinamide [periplasm] + H2O [cytosol] => ADP [cytosol] + Cobinamide [cytosol] + H+ [cytosol] + Phosphate [cytosol]
   Genes: btuC [B21_01669] and btuD [B21_01667] and btuF [B21_00156]

78. Cob(1)alamin transport via ABC system (periplasm), EC 3.6.3.33
   ATP [cytosol] + Cob(I)alamin [periplasm] + H2O [cytosol] => ADP [cytosol] + Cob(I)alamin [cytosol] + H+ [cytosol] + Phosphate [cytosol]
   Genes: btuC [B21_01669] and btuD [B21_01667] and btuF [B21_00156]

79. N-acetyl-D-mannosamine transport via PTS  (periplasm)
   N-Acetyl-D-mannosamine [periplasm] + Phosphoenolpyruvate [cytosol] => N-Acetyl-D-mannosamine 6-phosphate [cytosol] + Pyruvate [cytosol]
   Genes: manX [B21_01775] and manY [B21_01776] and manZ [B21_01777] and ptsH [B21_02276] and ptsI [B21_02277]

80. N-acetylmuramate transport via PEP:Pyr PTS (periplasm)
   N-Acetylmuramate [periplasm] + Phosphoenolpyruvate [cytosol] => N-acetylmuramate 6-phosphate [cytosol] + Pyruvate [cytosol]
   Genes: crr [B21_02278] and murP [B21_02290] and ptsH [B21_02276] and ptsI [B21_02277]

81. N-acetylneuraminate proton symport (periplasm)
   N-Acetylneuraminate [periplasm] + H+ [periplasm] => N-Acetylneuraminate [cytosol] + H+ [cytosol]
   Genes: nanT [B21_03035]

82. L-Cysteinylglycine (Cys-Gly) transport via ABC system (periplasm)
   ATP [cytosol] + Cys Gly [periplasm] + H2O [cytosol] => ADP [cytosol] + Cys Gly [cytosol] + H+ [cytosol] + Phosphate [cytosol]
   Genes: dppA [B21_03346] and dppB [B21_03345] and dppC [B21_03344] and dppD [B21_03343] and dppF [B21_03342]

83. Choline transport via ABC system (periplasm)
   ATP [cytosol] + Choline [periplasm] + H2O [cytosol] => ADP [cytosol] + Choline [cytosol] + H+ [cytosol] + Phosphate [cytosol]
   Genes: yehW [B21_02016] and yehX [B21_02017] and yehY [B21_02018] and osmF [B21_02019]

84. Choline transport via proton symport (periplasm)
   Choline [periplasm] + H+ [periplasm] => Choline [cytosol] + H+ [cytosol]
   Genes: betT [B21_00273] or yeaV [B21_01759]

85. Adenine transport via proton symport (reversible) (periplasm)
   Adenine [periplasm] + H+ [periplasm] <=> Adenine [cytosol] + H+ [cytosol]
   Genes: xanP [B21_03464] or yicO [B21_03490]

86. Chitobiose transport via PEP:Pyr PTS (periplasm)
   N,N'-diacetylchitobiose [periplasm] + Phosphoenolpyruvate [cytosol] => Diacetylchitobiose-6-phosphate [cytosol] + Pyruvate [cytosol]
   Genes: ptsI [B21_02277]

87. Cytosine transport in via proton symport (periplasm)
   Cytosine [periplasm] + H+ [periplasm] => Cytosine [cytosol] + H+ [cytosol]
   Genes: codB [B21_00294]

88. Crotonobetaine transport via ABC system (periplasm)
   ATP [cytosol] + Crotonobetaine [periplasm] + H2O [cytosol] => ADP [cytosol] + Crotonobetaine [cytosol] + H+ [cytosol] + Phosphate [cytosol]
   Genes: proV [B21_02497] and proW [B21_02498] and proX [B21_02499]

89. Cronobetaine outward transport (H+ antiport)
   Crotonobetaine [periplasm] + H+ [periplasm] <=> Crotonobetaine [cytosol] + H+ [cytosol]
   Genes: proP [B21_03943]

90. Cyanate transport via proton symport (periplasm)
   Cyanate [periplasm] + H+ [periplasm] => Cyanate [cytosol] + H+ [cytosol]
   Genes: cynX [B21_00299]

91. CO2 transporter via diffusion (periplasm)
   CO2 [periplasm] <=> CO2 [cytosol]
   Genes: none (spontaneous)

92. D-cysteine uptake via ABC system (periplasm)
   ATP [cytosol] + D-Cysteine [periplasm] + H2O [cytosol] => ADP [cytosol] + D-Cysteine [cytosol] + H+ [cytosol] + Phosphate [cytosol]

93. Coprogen transport via ABC system (periplasm)
   ATP [cytosol] + Coprogen [periplasm] + H2O [cytosol] => ADP [cytosol] + Coprogen [cytosol] + H+ [cytosol] + Phosphate [cytosol]
   Genes: fhuB [B21_00151] and fhuC [B21_00149] and fhuD [B21_00150]

94. Cytidine transport in via proton symport (periplasm)
   Cytidine [periplasm] + H+ [periplasm] => Cytidine [cytosol] + H+ [cytosol]
   Genes: nupC [B21_02263] or nupG [B21_02757]

95. D-lactate transport via proton symport (periplasm)
   H+ [periplasm] + D-Lactate [periplasm] <=> H+ [cytosol] + D-Lactate [cytosol]
   Genes: lldP [B21_03412] or glcA [B21_02793]

96. Adenosine transport in via proton symport (periplasm)
   Adenosine [periplasm] + H+ [periplasm] => Adenosine [cytosol] + H+ [cytosol]
   Genes: nupG [B21_02757] or nupC [B21_02263]

97. Deoxyadenosine transport in via proton symport (periplasm)
   Deoxyadenosine [periplasm] + H+ [periplasm] => Deoxyadenosine [cytosol] + H+ [cytosol]
   Genes: nupG [B21_02757] or nupC [B21_02263]

98. L-carnitine transport via ABC system (periplasm)
   ATP [cytosol] + L-Carnitine [periplasm] + H2O [cytosol] => ADP [cytosol] + L-Carnitine [cytosol] + H+ [cytosol] + Phosphate [cytosol]
   Genes: proV [B21_02497] and proW [B21_02498] and proX [B21_02499]

99. L-carnitine outward transport (H+ antiport)
   L-Carnitine [periplasm] + H+ [periplasm] <=> L-Carnitine [cytosol] + H+ [cytosol]
   Genes: proP [B21_03943]

100. Carnitine/butyrobetaine antiporter (periplasm)
   L-Carnitine [periplasm] + Gamma-butyrobetaine [cytosol] => L-Carnitine [cytosol] + Gamma-butyrobetaine [periplasm]
   Genes: caiT [B21_00043]

101. D-alanine transport in via proton symport (periplasm)
   D-Alanine [periplasm] + H+ [periplasm] => D-Alanine [cytosol] + H+ [cytosol]
   Genes: cycA [B21_04043]

102. Adenosylcobalamin transport via ABC system (periplasm)
   Adenosylcobalamin [periplasm] + ATP [cytosol] + H2O [cytosol] => Adenosylcobalamin [cytosol] + ADP [cytosol] + H+ [cytosol] + Phosphate [cytosol]
   Genes: btuC [B21_01669] and btuD [B21_01667] and btuF [B21_00156]

103. M-diaminopimelic acid ABC transport (periplasm)
   Meso-2,6-Diaminoheptanedioate [periplasm] + ATP [cytosol] + H2O [cytosol] => Meso-2,6-Diaminoheptanedioate [cytosol] + ADP [cytosol] + H+ [cytosol] + Phosphate [cytosol]

104. Deoxyinosine transport in via proton symport (periplasm)
   Deoxyinosine [periplasm] + H+ [periplasm] => Deoxyinosine [cytosol] + H+ [cytosol]
   Genes: nupG [B21_02757]

105. Deoxycytidine transport in via proton symport (periplasm)
   Deoxycytidine [periplasm] + H+ [periplasm] => Deoxycytidine [cytosol] + H+ [cytosol]
   Genes: nupC [B21_02263] or nupG [B21_02757]

106. Dimethyl sulfoxide transport via diffusion (periplasm)
   Dimethyl sulfoxide [periplasm] <=> Dimethyl sulfoxide [cytosol]
   Genes: none (spontaneous)

107. 2-dehydro-3-deoxy-D-gluconate transport via proton symport, reversible (periplasm)
   2-Dehydro-3-deoxy-D-gluconate [periplasm] + H+ [periplasm] <=> 2-Dehydro-3-deoxy-D-gluconate [cytosol] + H+ [cytosol]
   Genes: kdgT [B21_03744]

108. Deoxyguanosine transport in via proton symport (periplasm)
   Deoxyguanosine [periplasm] + H+ [periplasm] => Deoxyguanosine [cytosol] + H+ [cytosol]
   Genes: nupG [B21_02757]

109. Dihydroxyacetone transport via facilitated diffusion (periplasm)
   Dihydroxyacetone [periplasm] <=> Dihydroxyacetone [cytosol]

110. D-serine transport in via proton symport (periplasm)
   H+ [periplasm] + D-Serine [periplasm] => H+ [cytosol] + D-Serine [cytosol]
   Genes: cycA [B21_04043]

111. Deoxyuridine transport in via proton symport (periplasm)
   Deoxyuridine [periplasm] + H+ [periplasm] => Deoxyuridine [cytosol] + H+ [cytosol]
   Genes: nupG [B21_02757] or nupC [B21_02263]

112. Formaldehyde transport via diffusion (periplasm)
   Formaldehyde [periplasm] <=> Formaldehyde [cytosol]
   Genes: none (spontaneous)

113. Ethanolamine transport in via proton symport
   Ethanolamine [periplasm] + H+ [periplasm] => Ethanolamine [cytosol] + H+ [cytosol]

114. Ethanesulfonate transport via ABC system (periplasm)
   ATP [cytosol] + Ethanesulfonate [periplasm] + H2O [cytosol] => ADP [cytosol] + Ethanesulfonate [cytosol] + H+ [cytosol] + Phosphate [cytosol]
   Genes: ssuA [B21_00947] and ssuB [B21_00944] and ssuC [B21_00945]

115. Ethanol reversible transport via diffusion (periplasm)
   Ethanol [periplasm] <=> Ethanol [cytosol]
   Genes: none (spontaneous)

116. Fructose-6-phosphate transport via phosphate antiport (periplasm)
   D-Fructose 6-phosphate [periplasm] + 2 Phosphate [cytosol] => D-Fructose 6-phosphate [cytosol] + 2 Phosphate [periplasm]
   Genes: uhpT [B21_03492]

117. Fructoselysine transport via proton symport (periplasm)
   Fructoselysine [periplasm] + H+ [periplasm] => Fructoselysine [cytosol] + H+ [cytosol]
   Genes: frlA [B21_03173]

118. D-fructuronate transport via proton symport, reversible (periplasm)
   D-Fructuronate [periplasm] + H+ [periplasm] <=> D-Fructuronate [cytosol] + H+ [cytosol]
   Genes: gntP [B21_04152]

119. Fructose transport via PEP:Pyr PTS (f6p generating) (periplasm)
   D-Fructose [periplasm] + Phosphoenolpyruvate [cytosol] => D-Fructose 6-phosphate [cytosol] + Pyruvate [cytosol]
   Genes: manX [B21_01775] and manY [B21_01776] and manZ [B21_01777] and ptsH [B21_02276] and ptsI [B21_02277]

120. D-fructose transport via PEP:Pyr PTS (periplasm)
   D-Fructose [periplasm] + Phosphoenolpyruvate [cytosol] => D-Fructose 1-phosphate [cytosol] + Pyruvate [cytosol]
   Genes: fruA [B21_02055] and fruB [B21_02057] and ptsH [B21_02276] and ptsI [B21_02277]

121. Fumarate transport via proton symport (2 H) (periplasm)
   Fumarate [periplasm] + 2 H+ [periplasm] => Fumarate [cytosol] + 2 H+ [cytosol]
   Genes: dctA [B21_03329]

122. Fumarate transport via proton symport (3 H) (periplasm)
   Fumarate [periplasm] + 3 H+ [periplasm] => Fumarate [cytosol] + 3 H+ [cytosol]
   Genes: dcuA [B21_03970] or dcuB [B21_03955] or dcuC [B21_00580]

123. Enterochelin transport (secretion)
   Enterochelin [cytosol] + H+ [periplasm] => Enterochelin [periplasm] + H+ [cytosol]
   Genes: entS [B21_00547]

124. Sn-glycerol-3-phosphocholine transport via ABC system (periplasm)
   ATP [cytosol] + Sn-Glycero-3-phosphocholine [periplasm] + H2O [cytosol] => ADP [cytosol] + Sn-Glycero-3-phosphocholine [cytosol] + H+ [cytosol] + Phosphate [cytosol]
   Genes: ugpA [B21_03254] and ugpB [B21_03255] and ugpC [B21_03252] and ugpE [B21_03253]

125. Sn-glycerol-3-phosphoethanolamine transport via ABC system (periplasm)
   ATP [cytosol] + Sn-Glycero-3-phosphoethanolamine [periplasm] + H2O [cytosol] => ADP [cytosol] + Sn-Glycero-3-phosphoethanolamine [cytosol] + H+ [cytosol] + Phosphate [cytosol]
   Genes: ugpA [B21_03254] and ugpB [B21_03255] and ugpC [B21_03252] and ugpE [B21_03253]

126. Sn-glycerol-3-phosphoglycerol transport via ABC system (periplasm)
   ATP [cytosol] + Glycerophosphoglycerol [periplasm] + H2O [cytosol] => ADP [cytosol] + Glycerophosphoglycerol [cytosol] + H+ [cytosol] + Phosphate [cytosol]
   Genes: ugpA [B21_03254] and ugpB [B21_03255] and ugpC [B21_03252] and ugpE [B21_03253]

127. Sn-glycerol-3-phosphoethanolamine transport via ABC system (periplasm)
   ATP [cytosol] + Sn-Glycero-3-phospho-1-inositol [periplasm] + H2O [cytosol] => ADP [cytosol] + Sn-Glycero-3-phospho-1-inositol [cytosol] + H+ [cytosol] + Phosphate [cytosol]
   Genes: ugpA [B21_03254] and ugpB [B21_03255] and ugpC [B21_03252] and ugpE [B21_03253]

128. Sn-glycerol-3-phosphoserine transport via ABC system (periplasm)
   ATP [cytosol] + Glycerophosphoserine [periplasm] + H2O [cytosol] => ADP [cytosol] + Glycerophosphoserine [cytosol] + H+ [cytosol] + Phosphate [cytosol]
   Genes: ugpA [B21_03254] and ugpB [B21_03255] and ugpC [B21_03252] and ugpE [B21_03253]

129. Glucose-6-phosphate transport via phosphate antiport (periplasm)
   D-Glucose 6-phosphate [periplasm] + 2 Phosphate [cytosol] => D-Glucose 6-phosphate [cytosol] + 2 Phosphate [periplasm]
   Genes: uhpT [B21_03492]

130. D-glucarate transport via proton symport, reversible (periplasm)
   D-Glucarate [periplasm] + H+ [periplasm] <=> D-Glucarate [cytosol] + H+ [cytosol]
   Genes: garP [B21_02943] or gudP [B21_02596]

131. D-glucuronate transport via proton symport, reversible (periplasm)
   D-Glucuronate [periplasm] + H+ [periplasm] <=> D-Glucuronate [cytosol] + H+ [cytosol]
   Genes: kdgT [B21_03744] or exuT [B21_02913]

132. L-galactonate transport via proton symport (periplasm)
   L-Galactonate [periplasm] + H+ [periplasm] => L-Galactonate [cytosol] + H+ [cytosol]
   Genes: yjjL [B21_04199]

133. D-galactonate transport via proton symport (periplasm)
   D-Galactonate [periplasm] + H+ [periplasm] => D-Galactonate [cytosol] + H+ [cytosol]
   Genes: dgoT [B21_03518]

134. D-galactarte transport via proton symport, reversible (periplasm)
   D-Galactarate [periplasm] + H+ [periplasm] <=> D-Galactarate [cytosol] + H+ [cytosol]
   Genes: gudP [B21_02596] or garP [B21_02943]

135. D-glucose transport via PEP:Pyr PTS (periplasm)
   D-Glucose [periplasm] + Phosphoenolpyruvate [cytosol] => D-Glucose 6-phosphate [cytosol] + Pyruvate [cytosol]
   Genes: (crr [B21_02278] and malX [B21_01580] and ptsH [B21_02276] and ptsI [B21_02277]) or (crr [B21_02278] and ptsG [B21_01105] and ptsH [B21_02276] and ptsI [B21_02277]) or (manX [B21_01775] and manY [B21_01776] and manZ [B21_01777] and ptsH [B21_02276] and ptsI [B21_02277])

136. D-glucose transport in via proton symport (periplasm)
   D-Glucose [periplasm] + H+ [periplasm] => D-Glucose [cytosol] + H+ [cytosol]
   Genes: galP [B21_02736]

137. Galactitol transport via PEP:Pyr PTS (periplasm)
   Galactitol [periplasm] + Phosphoenolpyruvate [cytosol] => Galactitol 1-phosphate [cytosol] + Pyruvate [cytosol]
   Genes: gatA [B21_01986] and gatB [B21_01985] and gatC [B21_01984] and ptsH [B21_02276] and ptsI [B21_02277]

138. D-galacturonate transport via proton symport, reversible (periplasm)
   D-Galacturonate [periplasm] + H+ [periplasm] <=> D-Galacturonate [cytosol] + H+ [cytosol]
   Genes: exuT [B21_02913]

139. 2-oxoglutarate reversible transport via symport (periplasm)
   2-Oxoglutarate [periplasm] + H+ [periplasm] <=> 2-Oxoglutarate [cytosol] + H+ [cytosol]
   Genes: kgtP [B21_02445]

140. L-glutamine transport via ABC system (periplasm), EC 3.6.3.21
   ATP [cytosol] + L-Glutamine [periplasm] + H2O [cytosol] => ADP [cytosol] + L-Glutamine [cytosol] + H+ [cytosol] + Phosphate [cytosol]
   Genes: glnH [B21_00795] and glnP [B21_00794] and glnQ [B21_00793]

141. D-galactose transport via ABC system (periplasm), EC 3.6.3.17
   ATP [cytosol] + D-Galactose [periplasm] + H2O [cytosol] => ADP [cytosol] + D-Galactose [cytosol] + H+ [cytosol] + Phosphate [cytosol]
   Genes: yjfF [B21_04063] and ytfQ [B21_04060] and ytfR [B21_04061] and ytfT [B21_04062]

142. D-galactose transport in via proton symport (periplasm)
   D-Galactose [periplasm] + H+ [periplasm] => D-Galactose [cytosol] + H+ [cytosol]
   Genes: galP [B21_02736]

143. D-Glucosamine 6-phosphate transport via phosphate antiport (periplasm)
   D-Glucosamine 6-phosphate [periplasm] + 2 Phosphate [cytosol] => D-Glucosamine 6-phosphate [cytosol] + 2 Phosphate [periplasm]
   Genes: uhpT [B21_03492]

144. D-glucosamine transport via PEP:Pyr PTS (periplasm)
   D-Glucosamine [periplasm] + Phosphoenolpyruvate [cytosol] => D-Glucosamine 6-phosphate [cytosol] + Pyruvate [cytosol]
   Genes: manX [B21_01775] and manY [B21_01776] and manZ [B21_01777] and ptsH [B21_02276] and ptsI [B21_02277]

145. L-glutamate transport via ABC system (periplasm), EC 3.6.3.21
   ATP [cytosol] + L-Glutamate [periplasm] + H2O [cytosol] => ADP [cytosol] + L-Glutamate [cytosol] + H+ [cytosol] + Phosphate [cytosol]
   Genes: gltI [B21_00613] and gltJ [B21_00612] and gltK [B21_00611] and gltL

146. 4-aminobutyrate/glutamate antiport (periplasm)
   4-Aminobutanoate [cytosol] + L-Glutamate [periplasm] <=> 4-Aminobutanoate [periplasm] + L-Glutamate [cytosol]
   Genes: gadC [B21_01463]

147. 4-aminobutyrate transport in via proton symport (periplasm)
   4-Aminobutanoate [periplasm] + H+ [periplasm] => 4-Aminobutanoate [cytosol] + H+ [cytosol]
   Genes: gabP [B21_02483]

148. L-glutamate transport via proton symport, reversible (periplasm)
   L-Glutamate [periplasm] + H+ [periplasm] <=> L-Glutamate [cytosol] + H+ [cytosol]
   Genes: gltP [B21_03909]

149. Na+/glutamate symport (periplasm)
   L-Glutamate [periplasm] + Sodium [periplasm] => L-Glutamate [cytosol] + Sodium [cytosol]
   Genes: gltS [B21_03463]

150. Glyceraldehyde facilitated diffusion (periplasm)
   D-Glyceraldehyde [periplasm] <=> D-Glyceraldehyde [cytosol]
   Genes: glpF [B21_03761]

151. Glycine betaine transport via ABC system (periplasm)
   ATP [cytosol] + Glycine betaine [periplasm] + H2O [cytosol] => ADP [cytosol] + Glycine betaine [cytosol] + H+ [cytosol] + Phosphate [cytosol]
   Genes: yehW [B21_02016] and yehX [B21_02017] and yehY [B21_02018] and osmF [B21_02019]

152. Glycine betaine transport via proton symport (periplasm)
   Glycine betaine [periplasm] + H+ [periplasm] => Glycine betaine [cytosol] + H+ [cytosol]
   Genes: yeaV [B21_01759] or proP [B21_03943]

153. Sn-Glycerol 2-phosphate transport via ABC system (periplasm)
   ATP [cytosol] + Glycerol 2-phosphate [periplasm] + H2O [cytosol] => ADP [cytosol] + Glycerol 2-phosphate [cytosol] + H+ [cytosol] + Phosphate [cytosol]
   Genes: ugpA [B21_03254] and ugpB [B21_03255] and ugpC [B21_03252] and ugpE [B21_03253]

154. Sn-Glycerol 3-phosphate transport via ABC system (periplasm), EC 3.6.3.20
   ATP [cytosol] + Glycerol 3-phosphate [periplasm] + H2O [cytosol] => ADP [cytosol] + Glycerol 3-phosphate [cytosol] + H+ [cytosol] + Phosphate [cytosol]
   Genes: ugpA [B21_03254] and ugpB [B21_03255] and ugpC [B21_03252] and ugpE [B21_03253]

155. Glycerol-3-phosphate : phosphate antiporter (periplasm)
   Glycerol 3-phosphate [periplasm] + Phosphate [cytosol] => Glycerol 3-phosphate [cytosol] + Phosphate [periplasm]
   Genes: glpT [B21_02125]

156. D-gluconate transport via proton symport, reversible (periplasm)
   D-Gluconate [periplasm] + H+ [periplasm] <=> D-Gluconate [cytosol] + H+ [cytosol]
   Genes: gntP [B21_04152] or gntU [B21_03240] or gntT [B21_03219] or idnT [B21_04095]

157. D-glycerate transport via proton symport, reversible (periplasm)
   (R)-Glycerate [periplasm] + H+ [periplasm] <=> (R)-Glycerate [cytosol] + H+ [cytosol]
   Genes: gudP [B21_02596] or garP [B21_02943]

158. Glycolate transport via proton symport, reversible (periplasm)
   Glycolate [periplasm] + H+ [periplasm] <=> Glycolate [cytosol] + H+ [cytosol]
   Genes: lldP [B21_03412] or glcA [B21_02793]

159. Glycolate transport via sodium symport (periplasm)
   Glycolate [periplasm] + Sodium [periplasm] => Glycolate [cytosol] + Sodium [cytosol]
   Genes: actP [B21_03899]

160. Na+/myo-inositol symporter (periplasm)
   Myo-Inositol [periplasm] + Sodium [periplasm] => Myo-Inositol [cytosol] + Sodium [cytosol]
   Genes: yidK [B21_03506]

161. 3-(3-hydroxyphenyl)propionate transport via proton symport, reversible (periplasm)
   3-(3-hydroxy-phenyl)propionate [periplasm] + H+ [periplasm] <=> 3-(3-hydroxy-phenyl)propionate [cytosol] + H+ [cytosol]
   Genes: mhpT [B21_00311]

162. Inosine transport in via proton symport (periplasm)
   H+ [periplasm] + Inosine [periplasm] => H+ [cytosol] + Inosine [cytosol]
   Genes: nupG [B21_02757]

163. Isethionate transport via ABC system (periplasm)
   ATP [cytosol] + H2O [cytosol] + Isethionic acid [periplasm] => ADP [cytosol] + H+ [cytosol] + Isethionic acid [cytosol] + Phosphate [cytosol]
   Genes: (tauA [B21_00319] and tauB [B21_00320] and tauC [B21_00321]) or (ssuA [B21_00947] and ssuB [B21_00944] and ssuC [B21_00945])

164. KDO(2)-lipid IV A transport via ABC system (periplasm)
   ATP [cytosol] + H2O [cytosol] + KDO(2)-lipid IV(A) [cytosol] => ADP [cytosol] + H+ [cytosol] + KDO(2)-lipid IV(A) [periplasm] + Phosphate [cytosol]
   Genes: msbA [B21_00925]

165. Hypoxanthine transport (periplasm)
   Hypoxanthine [periplasm] <=> Hypoxanthine [cytosol]

166. L-lactate reversible transport via proton symport (periplasm)
   H+ [periplasm] + L-Lactate [periplasm] <=> H+ [cytosol] + L-Lactate [cytosol]
   Genes: lldP [B21_03412] or glcA [B21_02793]

167. Glycerol transport via channel (periplasm)
   Glycerol [cytosol] <=> Glycerol [periplasm]
   Genes: glpF [B21_03761] (can also be spontaneous)

168. L-idonate transport via proton symport, reversible (periplasm), EC 3.6.3
   H+ [periplasm] + L-Idonate [periplasm] <=> H+ [cytosol] + L-Idonate [cytosol]
   Genes: idnT [B21_04095]

169. L-alanyl-D-glutamate transport in via proton symport (periplasm)
   L-alanine-D-glutamate [periplasm] + H+ [periplasm] => L-alanine-D-glutamate [cytosol] + H+ [cytosol]
   Genes: tppB [B21_01594] or dtpB [B21_03298] or yjdL [B21_03963] or ybgH [B21_00658]

170. L-alanyl-L-glutamate transport in via proton symport (periplasm)
   L-alanine-L-glutamate [periplasm] + H+ [periplasm] => L-alanine-L-glutamate [cytosol] + H+ [cytosol]
   Genes: tppB [B21_01594] or dtpB [B21_03298] or yjdL [B21_03963] or ybgH [B21_00658]